Response to ribosome stalling by RNF14 and RNF25, leading to ubiquitination and degradation of ETF1 (Human)
GO-CAM causal activity model. Organism: Homo sapiens.

Activities:
1. ubiquitin protein ligase activity, enabled by RNF25 [PMID 27863242]
   occurs in: cytosolic ribosome [PMID 27863242]
   output: ETF1 [PMID 27863242]
   part of: protein K6-linked ubiquitination (part of ubiquitin-dependent protein catabolic process (part of rescue of stalled cytosolic ribosome)) [PMID 27863242]
   directly negatively regulates (-) step 3 (ETF1 translation release factor activity) [PMID 27863242]

2. ubiquitin protein ligase activity, enabled by RNF14 [PMID 27863242]
   input: ETF1 [PMID 27863242]
   occurs in: cytosolic ribosome [PMID 27863242]
   part of: protein K6-linked ubiquitination (part of ubiquitin-dependent protein catabolic process (part of rescue of stalled cytosolic ribosome)) [PMID 27863242]
   directly negatively regulates (-) step 3 (ETF1 translation release factor activity) [PMID 27863242]

3. translation release factor activity, enabled by ETF1 [PMID 27863242]
   occurs in: cytosolic ribosome [PMID 27863242]
   part of: translational termination [PMID 27863242]

Gene products: ETF1, RNF14, RNF25